microRNA: hsa-miR-3622b-5p
Species: Mus musculus
Database: miRTarBase
Content: experimentally tested microRNA to target interactions; genes are those of the organism named

Weak evidence from HITS-CLIP聽, PMID 24038734 (1):
Cd59a
